saponin biosynthesis III

Organisms with evidence: Gypsophila vaccaria
Source: MetaCyc

Identifier: PWY-5759
Synonyms: monodesmoside saponin biosynthesis; triterpene saponin biosynthesis III
Pathway class: Triterpenoid Biosynthesis
Expected taxonomic range: Embryophyta
Expected taxonomic range: Embryophyta

Reactions in order:
1. oleanolate + 3 reduced [NADPH-hemoprotein reductase] + 3 oxygen => gypsogenate + 3 oxidized [NADPH-hemoprotein reductase] + 4 H2O + H+ (EC 1.14.14.-; RXN-19691)
   no enzyme is linked to this step in the database
2. UDP-α-D-glucose + gypsogenate => gypsogenate-28-beta-D-glucoside + UDP (EC 2.4.1.-; RXN-9013)
   enzyme: gypsogenate-UDP-glucosyltransferase, gene not recorded (protein triterpene sapogenin carboxylic acid glucosyltransferase)
   enzyme: gypsogenate-UDP-glucosyltransferase [Vaccaria hispanica], encoded by UGT74M1
3. UDP-α-D-glucose + gypsogenin => gypsogenin-28-beta-D-glucoside + UDP (EC 2.4.1.-; RXN-9012)
   enzyme: gypsogenin-UDP-glucosyltransferase, gene not recorded (protein triterpene sapogenin carboxylic acid glucosyltransferase)
   enzyme: gypsogenin-UDP-glucosyltransferase [Vaccaria hispanica], encoded by UGT74M1
4. UDP-α-D-glucose + 16-alpha-hydroxygypsogenate => 16-alpha-hydroxygypsogenate-28-beta-D-glucoside + UDP (EC 2.4.1.-; RXN-9014)
   enzyme: 16-alpha-hydroxygypsogenate-UDP-glucosyltransferase, gene not recorded (protein triterpene sapogenin carboxylic acid glucosyltransferase)
   enzyme: 16-alpha-hydroxygypsogenate-UDP-glucosyltransferase [Vaccaria hispanica], encoded by UGT74M1

Genes (1): UGT74M1
